AminoAcids
Type: stimulus
Organism: Homo sapiens
Identifier: SIGNOR-ST5

Curated causal relations that act on it:
- alanine (small molecule) up-regulates the quantity of AminoAcids (stimulus).
  Evidence (PMID 29259120): All extant life employs the same 20 amino acids for protein biosynthesis
- arginine (small molecule) up-regulates the quantity of AminoAcids (stimulus).
  Evidence (PMID 29259120): All extant life employs the same 20 amino acids for protein biosynthesis
- asparagine (small molecule) up-regulates the quantity of AminoAcids (stimulus).
  Evidence (PMID 29259120): All extant life employs the same 20 amino acids for protein biosynthesis
- aspartic acid (small molecule) up-regulates the quantity of AminoAcids (stimulus).
  Evidence (PMID 29259120): All extant life employs the same 20 amino acids for protein biosynthesis
- cysteine (small molecule) up-regulates the quantity of AminoAcids (stimulus).
  Evidence (PMID 29259120): All extant life employs the same 20 amino acids for protein biosynthesis
- glutamic acid (small molecule) up-regulates the quantity of AminoAcids (stimulus).
  Evidence (PMID 29259120): All extant life employs the same 20 amino acids for protein biosynthesis
- glutamine (small molecule) up-regulates the quantity of AminoAcids (stimulus).
  Evidence (PMID 29259120): All extant life employs the same 20 amino acids for protein biosynthesis
- glycine (small molecule) up-regulates the quantity of AminoAcids (stimulus).
  Evidence (PMID 29259120): All extant life employs the same 20 amino acids for protein biosynthesis
- histidine (small molecule) up-regulates the quantity of AminoAcids (stimulus).
  Evidence (PMID 29259120): All extant life employs the same 20 amino acids for protein biosynthesis
- isoleucine (small molecule) up-regulates the quantity of AminoAcids (stimulus).
  Evidence (PMID 29259120): All extant life employs the same 20 amino acids for protein biosynthesis
- leucine (small molecule) up-regulates the quantity of AminoAcids (stimulus).
  Evidence (PMID 29259120): All extant life employs the same 20 amino acids for protein biosynthesis
- lysine (small molecule) up-regulates the quantity of AminoAcids (stimulus).
  Evidence (PMID 29259120): All extant life employs the same 20 amino acids for protein biosynthesis
- methionine (small molecule) up-regulates the quantity of AminoAcids (stimulus).
  Evidence (PMID 29259120): All extant life employs the same 20 amino acids for protein biosynthesis
- phenylalanine (small molecule) up-regulates the quantity of AminoAcids (stimulus).
  Evidence (PMID 29259120): All extant life employs the same 20 amino acids for protein biosynthesis
- proline (small molecule) up-regulates the quantity of AminoAcids (stimulus).
  Evidence (PMID 29259120): All extant life employs the same 20 amino acids for protein biosynthesis
- serine (small molecule) up-regulates the quantity of AminoAcids (stimulus).
  Evidence (PMID 29259120): All extant life employs the same 20 amino acids for protein biosynthesis
- threonine (small molecule) up-regulates the quantity of AminoAcids (stimulus).
  Evidence (PMID 29259120): All extant life employs the same 20 amino acids for protein biosynthesis
- tryptophan (small molecule) up-regulates the quantity of AminoAcids (stimulus).
  Evidence (PMID 29259120): All extant life employs the same 20 amino acids for protein biosynthesis
- tyrosine (small molecule) up-regulates the quantity of AminoAcids (stimulus).
  Evidence (PMID 29259120): All extant life employs the same 20 amino acids for protein biosynthesis
- valine (small molecule) up-regulates the quantity of AminoAcids (stimulus).
  Evidence (PMID 29259120): All extant life employs the same 20 amino acids for protein biosynthesis